Automatic matches of the figure's words to Homo sapiens gene names (unchecked): STAM, CD63, RAB31
Automatic matches of the figure's words to Mus musculus gene names (unchecked): Stam, Esp15, Cd63, Rab31

Caption: Intraluminal vesicles (ILVs) are synthesized from endosomes through cargo-sorting machineries and concurrent membrane invagination. The ILVs-containing multi-vesicle bodies (MVBs) then bypass lysosomal degradation and are transported to the plasma membrane, where they undergo vesicle docking, resulting in the release of exosomes into the extracellular space. Exosomes interact with the recipient cells by receptor-ligand interaction, membrane fusion, or phagocytosis or endocytosis. Being phagocytosed or endocytosed, exosomes bypass endosome-lysosome pathway and release their contents in the cytoplasm. Four exosomal protein sorting machineries (ESCRT-, tetraspanins-, Rabs-, and ceramide- dependent machineries) are depicted in the zoom-in view.
Paper: Exosomes and cancer - Diagnostic and prognostic biomarkers and therapeutic vehicle. Xia Wang, et al. Oncogenesis. 2022 Dec;11(1):54. PMC9477829, F1
Pathway figure: Exosome biosynthesis and uptake pathways
